Organism: Baumannia cicadellinicola subsp. Homalodisca coagulata

Sub-pathway: precorrin-2 from uroporphyrinogen III
Step 1 of 1: Siroheme synthase, gene cysG (BCI_0215), UniProt Q1LTP4, EC 2.1.1.107, 1.3.1.76, 4.99.1.4
  uroporphyrinogen III + 2 S-adenosyl-L-methionine = precorrin-2 + 2 S-adenosyl-L-homocysteine + H(+) [RHEA:32459]
  precorrin-2 + NAD(+) = sirohydrochlorin + NADH + 2 H(+) [RHEA:15613]
  siroheme + 2 H(+) = sirohydrochlorin + Fe(2+) [RHEA:24360]
  Function: Multifunctional enzyme that catalyzes the SAM-dependent methylations of uroporphyrinogen III at position C-2 and C-7 to form precorrin-2 via precorrin-1. Then it catalyzes the NAD-dependent ring dehydrogenation of precorrin-2 to yield sirohydrochlorin. Finally, it catalyzes the ferrochelation of sirohydrochlorin to yield siroheme.
  Evidence for the pathway: by sequence model

Sub-pathway: sirohydrochlorin from precorrin-2
Step 1 of 1: Siroheme synthase, gene cysG (BCI_0215), UniProt Q1LTP4, EC 2.1.1.107, 1.3.1.76, 4.99.1.4
  uroporphyrinogen III + 2 S-adenosyl-L-methionine = precorrin-2 + 2 S-adenosyl-L-homocysteine + H(+) [RHEA:32459]
  precorrin-2 + NAD(+) = sirohydrochlorin + NADH + 2 H(+) [RHEA:15613]
  siroheme + 2 H(+) = sirohydrochlorin + Fe(2+) [RHEA:24360]
  Evidence for the pathway: by sequence model

Pathway: adenosylcobalamin biosynthesis (cofactor biosynthesis) in Baumannia cicadellinicola subsp. Homalodisca coagulata.
